Relations of Homo sapiens CALML5 in Comparative Toxicogenomics Database, through Pathway Commons
Gene-to-gene relations here were derived automatically, often by joining two papers through a shared chemical. They need not mean that one gene acts on the other.

CALML5 has its expression controlled by TGFB1 [PMID 30165855].
CALML5 has its state changed by ABCB1 [PMID 23896426, 25728017]; ABCG2 [PMID 23896426, 37660740]; ALAD [PMID 16341691, 19515364, 20510440, 23896426, 30025905, 30081045]; ALDH2 [PMID 23896426, 28212632]; BACH1 [PMID 23896426, 36096218]; ESR1 [PMID 23896426, 31689473]; GCLC [PMID 23896426]; GCLM [PMID 23896426, 25728017]; GSTT1 [PMID 23896426, 25728017]; HECTD4 [PMID 23896426, 28212632]; MT1A [PMID 22995156, 23896426]; MT2A [PMID 20303360, 21328412, 22005883, 23896426]; MYL2 [PMID 23896426, 28212632]; SLC11A2 [PMID 12388109, 22562489, 23896426, 25483413, 28904291]; SLC39A14 [PMID 23896426, 28904291]; SLC39A8 [PMID 22345571, 23896426, 26102734, 34822840]; SLC47A1 [PMID 23896426, 27871888]; SLC47A2 [PMID 23896426, 27871888]; SLC4A7 [PMID 17687451, 23896426]; STIM1 [PMID 23896426, 24953315]; TNF [PMID 22345571, 23896426]; TRPC1 [PMID 23896426, 24953315]; TRPM7 [PMID 23896426, 32080757]; TRPV5 [PMID 23896426, 23968883]; TRPV6 [PMID 21146870, 23896426, 23968883].
CALML5 has its state changed by VDR [PMID 19515364, 20692022, 23433214, 23896426].
CALML5 is affected by 17beta-estradiol [PMID 30165855, 31614463]; Acetylglucosamine [PMID 18047607]; Arsenic [PMID 32525701]; avobenzone [PMID 31016361]; benzo[a]pyrene [PMID 22316170, 27901495]; cadmium atom; dipotassium bis[mu-tartrato(4-)]diantimonate(2-) trihydrate [PMID 28713220]; lead(0); ouabain [PMID 17268060]; ribonucleotide; sodium arsenite [PMID 28713220, 34032870]; valproic acid [PMID 29154799].